1-O-(1Z-octadecenyl)-sn-glycero-3-phospho-N-hexadecanoyl-ethanolamine (cpd37662) in ModelSEED biochemistry

formula C39H77NO7P, charge -1; SMILES CCCCCCCCCCCCCCCC/C=C\OC[C@@H](O)COP(=O)([O-])OCCNC(=O)CCCCCCCCCCCCCCC; InChIKey NRZUNBGUEHDCKK-WBXWDXDJSA-M

Synonyms: 1-(1Z-octadecenyl)-sn-glycero-3-phospho-(N-palmitoyl)ethanolamine(1-); 2-(hexadecanoylamino)ethyl (2R)-2-hydroxy-3-{[(1Z)-octadec-1-en-1-yl]oxy}propyl phosphate; N-palmitoyl-1-(1Z-octadecenyl)-lysoPlsEt(1-); N-palmitoyl-1-O-(1Z-octadecenyl)-2-hydroxy-sn-glycero-3-phosphoethanolamine(1-)

ChEBI 137009

Formed in:
- H2O + 1-(1Z-octadecenoyl)-2-(9Z-octadecenoyl)-sn-glycero-3-phospho-N-hexadecanoyl-ethanolamine => H+ + Oleate + 1-O-(1Z-octadecenyl)-sn-glycero-3-phospho-N-hexadecanoyl-ethanolamine (rxn53852)
Consumed in:
- H2O + 1-O-(1Z-octadecenyl)-sn-glycero-3-phospho-N-hexadecanoyl-ethanolamine <=> H+ + Palmidrol + 1-O-(1Z-octadecenyl)-sn-glycero-3-phosphate (rxn53441)